MNXR180190: TR_met511_c_v

Reaction: 9-ribosyl-trans-zeatin [side 1] = 9-ribosyl-trans-zeatin [side 2]
Mass and charge balanced. Transport between compartments.

The same reaction in each source database:
- ModelSEED rxn32602 (TR_met511_c_v): trans-Zeatin riboside [inside] = trans-Zeatin riboside [outside]
- ModelSEED rxn32603 (TR_met511_c_r): trans-Zeatin riboside [inside] = trans-Zeatin riboside [outside]
